Diagram of PDGF-D cross-talks with other pathways
Emerging roles of PDGF-D signaling pathway in tumor development and progression. Zhiwei Wang, et al. Biochim Biophys Acta. ;1806(1):122-130. PMC2885511, F2

Diagram of PDGF-D cross-talks with other pathways. ERK: extracellular signal-regulated kinase; IL-1β: proinflammatory cytokine interleukin-1β; MAPK: mitogen-activated proteinkinase; MMPs: matrix metalloproteinases; mTOR: mammalian target of rapamycin; NF-κB: nuclear factor-κB; PI3K: phosphatidylinositol 3-kinase; ROS: reactive oxygen species; uPA: urokinase-type plasminogen activator; VEGF: vascular endothelial growth factor. EMT: epithelial-mesenchymal transition.

Candidate Homo sapiens genes, from OCR of the figure and alias matching: PLG, PDGFD, CDH1, MTOR
